tRNA (guanine-N(7)-)-methyltransferase (TRM8, YDL201W, UniProt Q12009); also called Transfer RNA methyltransferase 8, tRNA(m7G46)-methyltransferase

Organism: Saccharomyces cerevisiae S288C
EC: 2.1.1.33
Location: Nucleus
General function: Involved in tRNA (guanine-N7-)-methyltransferase activity
Specific function: Methyltransferase that catalyzes the formation of N(7)- methylguanine at position 46 (m7G46) in tRNA, a modification required to maintain stability of tRNAs; its absence resulting in tRNA decay. Both the D-stem and T-stem structures of tRNAs are required for efficient methyltransferase activity

Metabolites
S-Adenosylhomocysteine; S-Adenosylmethionine; S-Adenosyl-L-methionine

Gene Ontology
Function: RNA methyltransferase activity; tRNA methyltransferase activity; tRNA (guanine) methyltransferase activity; tRNA (guanine-N7-)-methyltransferase activity; catalytic activity; transferase activity; transferase activity, transferring one-carbon groups; methyltransferase activity
Process: tRNA processing; tRNA modification; metabolic process; macromolecule metabolic process; cellular macromolecule metabolic process; RNA metabolic process; ncRNA metabolic process; tRNA metabolic process

References
PMID 9169867, PMID 12403464, PMID 14562095, PMID 14562106, PMID 15811913, PMID 16387656, PMID 17382321, PMID 17330950, PMID 17563356, PMID 18407956, PMID 18184583